RYR3: pathway-derived functional interactions
Reactome functional interaction network. Organism: Homo sapiens.

- RYR3 is acted on by [activation] SRI.
- RYR3 is functionally linked, without direction, to [same complex] ASPH, FKBP1B, TRDN.
- RYR3 is functionally linked, without direction, to [same reaction] CALM3.
- RYR3 is inhibited by (-) [inhibition] CLIC2.